2'-O-all-cis-5,9,12,15-octadecatetraenoyl-sulfoquinovosyldiacylglycerol (2'-18:4(5,9,12,15)/18:2(9Z,12Z)/16:0) (cpd30176) in ModelSEED biochemistry

Formed in:
- 2 NADH + O2 + 2 H+ + 2'-O-all-cis-5,9,12,15-octadecatetraenoyl-sulfoquinovosyldiacylglycerol (2'-18:4(5,9,12,15)/18:1(9Z)/16:0) <=> 2 H2O + 2 NAD + 2'-O-all-cis-5,9,12,15-octadecatetraenoyl-sulfoquinovosyldiacylglycerol (2'-18:4(5,9,12,15)/18:2(9Z,12Z)/16:0) (rxn34865)
Consumed in:
- 2 NADH + O2 + 2 H+ + 2'-O-all-cis-5,9,12,15-octadecatetraenoyl-sulfoquinovosyldiacylglycerol (2'-18:4(5,9,12,15)/18:2(9Z,12Z)/16:0) <=> 2 H2O + 2 NAD + 2'-O-all-cis-5,9,12,15-octadecatetraenoyl-sulfoquinovosyldiacylglycerol (2'-18:4(5,9,12,15)/18:3(9Z,12Z,15Z)/16:0) (rxn34866)